IFNAR1: innate immunity interactions
Curated in InnateDB. Organism: Homo sapiens.

- AP2M1 interacts with IFNAR1 (physical association). anti bait coimmunoprecipitation, kidney cell line, PMID 18056411; affinity chromatography technology, PMID 18474601; affinity chromatography technology, PMID 18056411
- Complex of 3 interactors (physical association). x-ray crystallography, PMID 21854986
- Complex of 3 interactors (ubiquitination reaction; FBXW11 as enzyme, IFNAR1 as enzyme target, CDC34 as enzyme). enzymatic study, PMID 14532120
- FBXW11 interacts with IFNAR1 (physical association). coimmunoprecipitation, PMID 14532120; pull down, PMID 14532120; coimmunoprecipitation, kidney cell line, PMID 15337770; coimmunoprecipitation, kidney cell line, PMID 18056411; affinity chromatography technology, PMID 14532120; affinity chromatography technology, PMID 15337770; affinity chromatography technology, PMID 18056411; anti tag coimmunoprecipitation, PMID 14532120; anti bait coimmunoprecipitation, PMID 14532120
- IFNAR1 interacts with PRMT1 (physical association). two hybrid, PMID 9029147; coimmunoprecipitation, B cell, plasmacytoma cell line, PMID 9029147; anti bait coimmunoprecipitation, myeloma cell line, PMID 9029147
- IFNAR1 interacts with TYK2 (physical association). pull down, PMID 10523853; coimmunoprecipitation, kidney cell line, PMID 15337770; anti bait coimmunoprecipitation, myeloma cell line, PMID 14647450; pull down, PMID 9733772; coimmunoprecipitation, T cell, acute lymphoblastic leukemia cell line, PMID 7559568; affinity chromatography technology, PMID 15337770; affinity chromatography technology, PMID 15356134; affinity chromatography technology, PMID 18474601
- IFNAR1 physically interacts with JAK1 (physical interaction). gst pull down, Mono-Mac-6 cell, PMID 8524272
- IFNAR1 physically interacts with PTPN6 (physical interaction). gst pull down, Mono-Mac-6 cell, PMID 8524272; coimmunoprecipitation, Mono-Mac-6 cell, PMID 8524272
- IFNAR1 physically interacts with STAT3 (physical interaction). gst pull down, lymphoblast, Burkitt lymphoma cell line, PMID 8626489
- IFNAR1 physically interacts with STAT6 (physical interaction). coimmunoprecipitation, lymphoblast, Burkitt lymphoma cell line, PMID 10490982
- IFNAR1 physically interacts with Stat4 (physical interaction). gst pull down, fibrosarcoma cell line, PMID 17095088
- IFNAR1 physically interacts with TRAF2 (physical interaction). coimmunoprecipitation, lymphocyte, Burkitt lymphoma cell line, PMID 18362156; anti tag coimmunoprecipitation, lymphocyte, Burkitt lymphoma cell line, PMID 18362156; pull down, lymphocyte, Burkitt lymphoma cell line, PMID 18362156
- IFNAR1 physically interacts with TYK2 (physical interaction). gst pull down, Mono-Mac-6 cell, PMID 8524272; gst pull down, kidney, PMID 9461596; experimental interaction detection, PMID 7526154; pull down, PMID 9733772; pull down, PMID 24704786
- Phosphorylation of IFNAR1 by TYK2 (phosphorylation; TYK2 as enzyme, IFNAR1 as enzyme target). in-gel kinase assay, fibrosarcoma cell line, PMID 8702790; in-gel kinase assay, epithelial cell, ovary, PMID 8605876
- Phosphorylation of IFNAR1 by MAPK14 (phosphorylation reaction; MAPK14 as enzyme, IFNAR1 as enzyme target). protein kinase assay, PMID 21695243
- STAT2 physically interacts with IFNAR1 (physical interaction). affinity chromatography technology, epithelial cell, ovary, PMID 8605876; gst pull down, PMID 12220192; pull down, PMID 8605876; pull down, PMID 9121453